Curated chemical-gene interactions, Comparative Toxicogenomics Database
Organism: Mus musculus

The compound results in increased activity of protein:
- Cat (PMID 29572072)

Effects on cell and tissue processes:
- the compound results in increased glutathione peroxidase activity, in Hippocampus (PMID 29572072)
- the compound results in decreased lipid catabolic process, in Hippocampus (PMID 29572072)
- the compound results in increased superoxide dismutase activity, in Hippocampus (PMID 29572072)

Compound: isopentyl ferulate (MeSH C000607202)
